Organism: Homo sapiens
Source: CollecTRI2
Regulator class: candidate transcription cofactor
Content: signed links from curated resources and from text mining of abstracts (ExTRI2); counts in brackets are statements of an increase or a decrease

Activated targets (1):
- YAP1 (Yes1 associated transcriptional regulator): ExTRI2; PMID 34718437, 38223760

Regulator: CHRAC1 (chromatin accessibility complex subunit 1)
